Causal activity model. Organism: Danio rerio.

1. activity of lars1b [mutant phenotype: PMID 38807157]
   is causally upstream of or within liver development [mutant phenotype: PMID 38807157]
2. activity of lars1b [mutant phenotype: PMID 38807157]
   is causally upstream of or within regulation of autophagy [mutant phenotype: PMID 38807157]

Gene products: lars1b

Model: regulation of autophagy enabled by lars1b Drer